CHRM2
Organism: Homo sapiens
Protein name: Muscarinic acetylcholine receptor M2

Ligands in cell-cell communication lists:
- CHAT (Choline O-acetyltransferase): listed by HPMR (via LIANA), OmniPath ligrecextra, Pavlicev 2017
- Acetylcholine: listed by MEBOCOST, MetaLinksDB; metabolite receptor; metabolite activation; metabolite binding; score 985; PMID 23743182
- AGT (Angiotensinogen): listed by NicheNet v1; predicted
- APLN (Apelin): listed by NicheNet v1; predicted
- AVP (Vasopressin-neurophysin 2-copeptin): listed by NicheNet v1; predicted
- Acetylcholine (made or released through CHAT): listed by CellPhoneDB v5; Signaling by Acetylcholine; ligand-receptor
- Acetylcholine (made or released through SLC10A4+CHAT): listed by CellPhoneDB v5; Signaling by Choline acetyltransferase; ligand-receptor
- Acetylcholine (made or released through SLC18A3+CHAT): listed by CellPhoneDB v5; Signaling by Choline acetyltransferase; ligand-receptor
- Acetylcholine (made or released through SLC5A7+CHAT): listed by CellPhoneDB v5; Signaling by Choline acetyltransferase; ligand-receptor
- Ach (made or released through CHAT+SLC18A3): listed by NeuronChatDB; Neurotransmitter
- Amitriptyline: listed by MetaLinksDB; metabolite binding; score 951; metabolite inhibition
- Arecoline: listed by MetaLinksDB; metabolite binding; score 957; metabolite activation
- C5 (Complement C5): listed by NicheNet v1; predicted
- CCL19 (C-C motif chemokine 19): listed by NicheNet v1; predicted
- CCL20 (C-C motif chemokine 20): listed by NicheNet v1; predicted
- CCL21 (C-C motif chemokine 21): listed by NicheNet v1; predicted
- CCL25 (C-C motif chemokine 25): listed by NicheNet v1; predicted
- CCL27 (C-C motif chemokine 27): listed by NicheNet v1; predicted
- CCL28 (C-C motif chemokine 28): listed by NicheNet v1; predicted
- CCL5 (C-C motif chemokine 5): listed by NicheNet v1; predicted
- CHAT+SLC10A4: listed by OmniPath ligrecextra; PMID 25176177, 33674322
- CHAT+SLC18A3: listed by OmniPath ligrecextra; PMID 25176177, 33674322
- CHAT+SLC5A7: listed by OmniPath ligrecextra; PMID 25176177, 33674322
- CORT (Cortistatin): listed by NicheNet v1; predicted
- CXCL10 (C-X-C motif chemokine 10): listed by NicheNet v1; predicted
- CXCL11 (C-X-C motif chemokine 11): listed by NicheNet v1; predicted
- CXCL12 (Stromal cell-derived factor 1): listed by NicheNet v1; predicted
- CXCL13 (C-X-C motif chemokine 13): listed by NicheNet v1; predicted
- CXCL16 (C-X-C motif chemokine 16): listed by NicheNet v1; predicted
- CXCL2 (C-X-C motif chemokine 2): listed by NicheNet v1; predicted
- CXCL3 (C-X-C motif chemokine 3): listed by NicheNet v1; predicted
- CXCL5 (C-X-C motif chemokine 5): listed by NicheNet v1; predicted
- CXCL6 (C-X-C motif chemokine 6): listed by NicheNet v1; predicted
- CXCL9 (C-X-C motif chemokine 9): listed by NicheNet v1; predicted
- Chlorpromazine: listed by MetaLinksDB; metabolite binding; score 925
- Cocaine: listed by MetaLinksDB; metabolite binding; score 800; metabolite inhibition
- Desipramine: listed by MetaLinksDB; metabolite binding; score 940; metabolite inhibition
- Doxepin: listed by MetaLinksDB; metabolite binding; score 800; metabolite inhibition
- EGF (Pro-epidermal growth factor): listed by NicheNet v1; predicted
- GAL (Galanin peptides): listed by NicheNet v1; predicted
- Hypoxanthine: listed by MetaLinksDB; metabolite binding; score 681
- INSL5 (Insulin-like peptide INSL5): listed by NicheNet v1; predicted
- Maprotiline: listed by MetaLinksDB; metabolite binding; score 828; metabolite inhibition
- NPY (Pro-neuropeptide Y): listed by NicheNet v1; predicted
- Nortriptyline: listed by MetaLinksDB; metabolite binding; score 948; metabolite inhibition
- Orphenadrine: listed by MetaLinksDB; metabolite binding; score 732; metabolite inhibition
- PDYN (Proenkephalin-B): listed by NicheNet v1; predicted
- PENK (Proenkephalin-A): listed by NicheNet v1; predicted
- PF4 (Platelet factor 4): listed by NicheNet v1; predicted
- PMCH (Pro-MCH): listed by NicheNet v1; predicted
- PNOC (Prepronociceptin): listed by NicheNet v1; predicted
- POMC (Pro-opiomelanocortin): listed by NicheNet v1; predicted
- PPBP (Platelet basic protein): listed by NicheNet v1; predicted
- PPY (Pancreatic polypeptide prohormone): listed by NicheNet v1; predicted
- PYY (Peptide YY): listed by NicheNet v1; predicted
- Pipecuronium: listed by MetaLinksDB; metabolite binding; score 800; metabolite inhibition
- RLN3 (Relaxin-3): listed by NicheNet v1; predicted
- Rocuronium: listed by MetaLinksDB; metabolite binding; score 800; metabolite inhibition
- SAA1 (Serum amyloid A-1 protein): listed by NicheNet v1; predicted
- SLC10A4+SLC10A4+CHAT: listed by CellChatDB v2; Ach signalling; non-protein signaling; PMID 33674322, 25176177
- SLC18A3+CHAT: listed by CellChatDB v2; Ach signalling; non-protein signaling; PMID 33674322, 25176177
- SLC5A7+CHAT: listed by CellChatDB v2; Ach signalling; non-protein signaling; PMID 33674322, 25176177
- SST (Somatostatin): listed by NicheNet v1; predicted
- WNT5A (Protein Wnt-5a): listed by NicheNet v1; predicted